N-Acetyl-alpha-D-galactosaminide
KEGG compound C04134

Properties:
Formula: C8H14NO6R

Cross-references:
PubChem: 6820
ChEBI: 28257
